Reaction: adenosine 3',5'-phosphate 5'-nucleotidohydrolase
KEGG reaction R00191

Equation:
3',5'-Cyclic AMP + H2O <=> AMP

Compounds:
H2O (C00001, H2O)
AMP (C00020, C10H14N5O7P)
3',5'-Cyclic AMP (C00575, C10H12N5O6P)

Substrate-product pairs:
AMP / 3',5'-Cyclic AMP (RC00296)

Pathways:
Purine metabolism (map00230)
Metabolic pathways (map01100)

Enzymes:
3',5'-cyclic-nucleotide phosphodiesterase (EC 3.1.4.17)
3',5'-cyclic-AMP phosphodiesterase (EC 3.1.4.53)

Orthologs:
3',5'-cyclic-nucleotide phosphodiesterase (cpdP, K01120): human PDE10A, PDE7B, PDE2A, PDE4A, PDE4B, PDE4C, PDE4D, PDE7A, PDE8A, PDE8B; budding yeast PDE1, PDE2
3',5'-cyclic-AMP phosphodiesterase (cpdA, K03651): E. coli cpdA
cAMP-specific phosphodiesterase 4 (PDE4, K13293): human PDE4A, PDE4B, PDE4C, PDE4D
cAMP-specific phosphodiesterase (PDEB2, PDE2B, K13294)
cGMP-inhibited 3',5'-cyclic phosphodiesterase B (PDE3B, K13296): human PDE3A, PDE3B
dual 3',5'-cyclic-AMP and -GMP phosphodiesterase 11 (PDE11, K13298): human PDE11A
calcium/calmodulin-dependent 3',5'-cyclic nucleotide phosphodiesterase (PDE1, K13755): human PDE1A, PDE1C, PDE1B
cGMP-dependent 3',5'-cyclic phosphodiesterase (PDE2A, K18283): human PDE2A
high affinity cAMP-specific 3',5'-cyclic phosphodiesterase 7 (PDE7, K18436): human PDE7B, PDE7A
high affinity cAMP-specific and IBMX-insensitive 3',5'-cyclic phosphodiesterase 8 (PDE8, K18437): human PDE8A, PDE8B
cAMP and cAMP-inhibited cGMP 3',5'-cyclic phosphodiesterase 10 (PDE10, K18438): human PDE10A
cGMP-inhibited 3',5'-cyclic phosphodiesterase A (PDE3A, K19021): human PDE3A
3',5'-cyclic-nucleotide phosphodiesterase (K07097)

Cross-references:
RHEA: 25280
